MNXR168302: reaction in the MetaNetX namespace

Reaction: 1,2-di-(5Z,8Z,11Z,14Z)-eicosatetraenoyl-sn-glycerol (MNXM49914) + phosphate (MNXM9) = 1,2-di-(5Z,8Z,11Z,14Z)-eicosatetraenoyl-sn-glycero-3-phosphate (MNXM67032) + H2O (WATER)
Mass and charge balanced.
Compounds:
- 1,2-di-(5Z,8Z,11Z,14Z)-eicosatetraenoyl-sn-glycerol (MNXM49914; chebi:77125), C43H68O5, charge 0, SMILES CCCCC/C=C\C/C=C\C/C=C\C/C=C\CCCC(=O)OC[C@H](CO)OC(=O)CCC/C=C\C/C=C\C/C=C\C/C=C\CCCCC
- phosphate (MNXM9; chebi:43474), HO4P, charge -2, SMILES [H]OP(=O)([O-])[O-]
- 1,2-di-(5Z,8Z,11Z,14Z)-eicosatetraenoyl-sn-glycero-3-phosphate (MNXM67032; chebi:77126), C43H67O8P, charge -2, SMILES CCCCC/C=C\C/C=C\C/C=C\C/C=C\CCCC(=O)OC[C@H](COP(=O)([O-])[O-])OC(=O)CCC/C=C\C/C=C\C/C=C\C/C=C\CCCCC
- H2O (WATER; mnx:WATER), H2O, charge 0, SMILES [H]O[H]

The same reaction in each source database:
- Rhea 43248: 1,2-di-(5Z,8Z,11Z,14Z)-eicosatetraenoyl-sn-glycero-3-phosphate + H2O = 1,2-di-(5Z,8Z,11Z,14Z)-eicosatetraenoyl-sn-glycerol + phosphate
